Cct8: innate immunity interactions
Curated in InnateDB. Organism: Mus musculus.

Eed physically associates with Cct8 (physical association). coimmunoprecipitation, stem cell, embryo, PMID 24457600